Pathway: NAD(+) biosynthesis
Organism: Leptospira interrogans serogroup Icterohaemorrhagiae serovar Lai (strain 56601)

Class: Cofactor biosynthesis

Sub-pathway: deamido-NAD(+) from nicotinate D-ribonucleotide
Step 1 of 1: Probable nicotinate-nucleotide adenylyltransferase, gene nadD (LA_0855), UniProt Q8F7T9, EC 2.7.7.18
  nicotinate beta-D-ribonucleotide + ATP + H(+) = deamido-NAD(+) + diphosphate [RHEA:22860]
  Function: Catalyzes the reversible adenylation of nicotinate mononucleotide (NaMN) to nicotinic acid adenine dinucleotide (NaAD).
  Evidence for the pathway: by sequence model

Sub-pathway: quinolinate from iminoaspartate
Step 1 of 1: Quinolinate synthase, gene nadA (LA_0618), UniProt Q8F8D9, EC 2.5.1.72
  iminosuccinate + dihydroxyacetone phosphate => quinolinate + phosphate + 2 H2O + H(+) [RHEA:25888]
  Cofactors: [4Fe-4S] cluster
  Location: Cytoplasm
  Evidence for the pathway: by sequence model
